L-alanine degradation via dehydrogenase pathway in Mycobacterium tuberculosis (strain CDC 1551 / Oshkosh)

Class: Amino-acid degradation

Sub-pathway: NH(3) and pyruvate from L-alanine
Step 1 of 1: Alanine dehydrogenase, gene ald (MT2850), UniProt P9WQB0, EC 1.4.1.1
  L-alanine + NAD(+) + H2O = pyruvate + NH4(+) + NADH + H(+) [RHEA:18405]
  Cofactors: Mg(2+)
  Location: Secreted
